Organism: Porphyromonas gingivalis (strain ATCC BAA-308 / W83)

Sub-pathway: 7,8-dihydroneopterin triphosphate from GTP
Step 1 of 1: GTP cyclohydrolase 1, gene folE (PG_0625), UniProt Q7MWI5, EC 3.5.4.16
  GTP + H2O = 7,8-dihydroneopterin 3'-triphosphate + formate + H(+) [RHEA:17473]
  Evidence for the pathway: by sequence model

Pathway: 7,8-dihydroneopterin triphosphate biosynthesis (cofactor biosynthesis) in Porphyromonas gingivalis (strain ATCC BAA-308 / W83).
